Caption: The synthesis of purines involves a multi-step pathway that builds the purine ring on top of the pentose ring of phosphoribosyl pyrophosphate (PRPP). In the fourth step, FGAR aminotransferase (FGARAT, or PurL in prokaryotes) catalyzes the transfer of an amino group from glutamine (Gln) on to the pre-formed ring on formylglycineamide ribonucleotide (FGAR), resulting in the formation of formylglycineamidine ribonucleotide (FGAM). The aminotransferase domain of FGARAT shares structural homology with that of the fifth step enzyme AIR Synthetase (PurM in prokaryotes), which closes the ring of FGAM to form 5-Aminoimidazole ribonucleotide (AIR). This multi-step pathway (10 steps in eukaryotes, 11 steps in other organisms) ultimately results in the complete purine ring on the purine precursor: Inosinate (IMP). In the middle steps, R denotes the 5-phospho-D-ribosyl group. Figure adapted from [].
Paper: Disruption of Host Antiviral Resistances by Gammaherpesvirus Tegument Proteins with Homology to the FGARAT Purine Biosynthesis Enzyme. Kevin Tsai, et al. Curr Opin Virol. ;14:30-40. PMC4628856, F1
Pathway figure: Disruption of Host Antiviral Resistances by Gammaherpesvirus Tegument Proteins with Homology to the FGARAT Purine Biosynthesis Enzyme
